MNXR106287: Mitochondrial Carrier (MC)

Reaction: PMF [side 1] + L-histidine [side 2] + L-ornithine [side 1] = PMF [side 2] + L-histidine [side 1] + L-ornithine [side 2]
Mass and charge balanced. Transport between compartments.
Compounds:
- PMF (MNXM01; mnx:PMF), H, charge 1, SMILES [H+]
- L-histidine (MNXM1107769; chebi:57595), C6H9N3O2, charge 0, SMILES [NH3+][C@@H](CC1=CNC=N1)C(=O)[O-]
- L-ornithine (MNXM741175; chebi:46911), C5H13N2O2, charge 1, SMILES [NH3+]CCC[C@H]([NH3+])C(=O)[O-]
EC numbers: 2.A.29.19.1

The same reaction in each source database:
- BiGG r2408 (Mitochondrial Carrier (MC)): L-Histidine [cytosol] + H+ [mitochondrion] + Ornithine [mitochondrion] = H+ [cytosol] + Ornithine [cytosol] + L-Histidine [mitochondrion]
- VMH r2408: h [cytosol] + Ornithine [cytosol] + L-histidine [mitochondrion] => h [mitochondrion] + Ornithine [mitochondrion] + L-histidine [cytosol]
